MNXR136865: 3oxoacyl-coa thiolase (c18:1(c9))

Reaction: cis-3-oxooctadec-9-enoyl-coa (MNXM10996) + CoA (MNXM727276) = cis-hexadec-7-enoyl-coa (MNXM1101257) + acetyl-CoA (MNXM1104266)
Not balanced or not checked.
Compounds:
- cis-3-oxooctadec-9-enoyl-coa (MNXM10996; seedM:cpd16635)
- CoA (MNXM727276; chebi:57287), C21H32N7O16P3S, charge -4, SMILES CC(C)(COP(=O)([O-])OP(=O)([O-])OC[C@H]1O[C@@H](N2C=NC3=C2N=CN=C3N)[C@H](O)[C@@H]1OP(=O)([O-])[O-])[C@@H](O)C(=O)NCCC(=O)NCCS
- cis-hexadec-7-enoyl-coa (MNXM1101257; seedM:cpd16627)
- acetyl-CoA (MNXM1104266; chebi:57288), C23H34N7O17P3S, charge -4, SMILES CC(=O)SCCNC(=O)CCNC(=O)[C@H](O)C(C)(C)COP(=O)([O-])OP(=O)([O-])OC[C@H]1O[C@@H](N2C=NC3=C2N=CN=C3N)[C@H](O)[C@@H]1OP(=O)([O-])[O-]

The same reaction in each source database:
- ModelSEED rxn12280 (3oxoacyl-coa thiolase (c18:1(c9)); C18:1(C9)-3OXOCOA-THIOLASE-RXN): CoA + cis-3-oxooctadec-9-enoyl-coa = Acetyl-CoA + cis-hexadec-7-enoyl-coa
